AP2A1: innate immunity interactions
Curated in InnateDB. Organism: Homo sapiens.

- GRK5 physically associates with AP2A1 (physical association). pull down, epithelial cell, breast adenocarcinoma cell line, PMID 22952844